NPAS3 (neuronal PAS domain protein 3)
Homo sapiens, CollecTRI2

Regulator class: DNA-binding transcription factor
Content: signed links from curated resources and from text mining of abstracts (ExTRI2); counts in brackets are statements of an increase or a decrease

Activated targets (5):
- RELN (reelin): ExTRI2; PMID 15347806
- SHH (sonic hedgehog signaling molecule): ExTRI2 (2 up, 0 down); PMID 19581591
- FGF10 (fibroblast growth factor 10): ExTRI2; PMID 19581591
- BMP4 (bone morphogenetic protein 4): ExTRI2; PMID 19581591
- FGF9 (fibroblast growth factor 9): ExTRI2; PMID 19581591

Repressed targets (1):
- SPRY2 (sprouty RTK signaling antagonist 2): ExTRI2 (0 up, 2 down); PMID 19581591

Targets with no sign in the literature, given a positive sign by the database's default rules (3):
- FMR1 (fragile X messenger ribonucleoprotein 1): ExTRI2; PMID 28499489
- UBE3A (ubiquitin protein ligase E3A): ExTRI2; PMID 28499489
- VGF (VGF nerve growth factor inducible): ExTRI2, TRRUST; PMID 21709683
